Pathway figure: A, The mitochondrial ETC transfers electrons from carbon oxidation to O2, producing water
Paper: Transgenic Plant Cells Lacking Mitochondrial Alternative Oxidase Have Increased Susceptibility to Mitochondria-Dependent and -Independent Pathways of Programmed Cell Death. Christine A. Robson, et al. Plant Physiol. 2002 Aug;129(4):1908-1920. PMC166780, F10

Caption: A, The mitochondrial ETC transfers electrons from carbon oxidation to O2, producing water. ETC complexes I, III, and IV generate proton motive force used to produce ATP via ATP synthase (not shown). When some components in the ETC become more highly reduced, single-electron reduction of O2 gives rise to superoxide and subsequently other ROS. The ROS may act as important signaling molecules in the cell but in excess may also cause oxidative damage. The plant ETC is branched at ubiquinone (Q) so that electrons can pass to O2 via AOX, thus bypassing complex III, cyt c, and complex IV. This provides a potential mechanism to (a) modulate the rate of ATP production; (b) maintain electron transport when other downstream ETC components or ADP are limiting; and (c) modulate the reduction state of ETC components, thus, regulating the rate of ROS generation. B, Pathways of PCD in tobacco cells. H2O2 or SA induce a mitochondria-dependent pathway in which cyt pathway function is disabled by cyt c release. Cantharidin induces a mitochondria-independent pathway not dependent upon cyt c release. Both pathways cause an early general depression of whole-cell respiratory activity, the occurrence of which is independent of mitochondrial dysfunction, and both pathways result in a similar extent and timing of cell death and DNA laddering. Antisense cells lacking AOX have increased susceptibility to both PCD pathways. This may relate to the ability of AOX to modulate mitochondrial function or to prevent chronic oxidative stress in the cell.
